RHEA:32503: linalool + reduced [NADPH--hemoprotein reductase] + O2 = (6E)-8-hydroxylinalool + oxidized [NADPH--hemoprotein reductase] + H2O + H(+)

Participants:
- linalool: CHEBI:17580; formula C10H18O, charge 0; SMILES C=CC(C)(O)CCC=C(C)C
- reduced [NADPH--hemoprotein reductase]: GENERIC:11964; reactive part FMNH2 (CHEBI:57618)
- O2 [dioxygen]: CHEBI:15379; formula O2, charge 0; SMILES O=O
- (6E)-8-hydroxylinalool [(2E)-2,6-dimethylocta-2,7-diene-1,6-diol]: CHEBI:15662; formula C10H18O2, charge 0; SMILES C=CC(C)(O)CC/C=C(\C)CO
- oxidized [NADPH--hemoprotein reductase]: GENERIC:11965; reactive part FMN (CHEBI:58210)
- H2O [water]: CHEBI:15377; formula H2O, charge 0; SMILES O
- H(+) [hydron]: CHEBI:15378; formula H, charge 1; SMILES [H+]
Reaction SMILES (left to right): C=CC(C)(O)CCC=C(C)C.CC1=C(C)C=C2C(=C1)NC1=C(NC(=O)NC1=O)N2C[C@H](O)[C@H](O)[C@H](O)COP(=O)([O-])[O-].O=O>>C=CC(C)(O)CC/C=C(\C)CO.CC1=C(C)C=C2C(=C1)/N=C1/C(=O)[N-]C(=O)N=C1N2C[C@H](O)[C@H](O)[C@H](O)COP(=O)([O-])[O-].[H]O[H].[H+]
Status: approved, chemically balanced.
Cross-references: MetaCyc LINALOOL-8-MONOOXYGENASE-RXN; KEGG R04366

Literature: PMID:8376348, PMID:2295633
